Organism: Homo sapiens

Regulation collected from pathway and interaction resources:
1. AR (Androgen receptor) regulates transcription of [this gene product] [HTRIdb; PMID 20610535]

Intercellular roles and location: ecm, ecm regulator, extracellular, receptor, secreted, secreted enzyme, secreted peptidase

Target: ADAMTS15
Identifier: Q8TE58
Protein name: A disintegrin and metalloproteinase with thrombospondin motifs 15